Pathway figure: Screenshot of CNV and splicing representation
Paper: Cascade: an RNA-seq visualization tool for cancer genomics. Aaron R. Shifman, et al. BMC Genomics. 2016;17:75. PMC4727405, F4
Text mining of the figure suggests these Homo sapiens genes: AKT1, MTOR, BAD

Caption: Screenshot of CNV and splicing representation. Copy number variations (CNVs) are represented in the Cascade display as gene nodes raised or lowered from the plane of the pathway by a height which is proportional to the value of the average CNV value within the samples set. Copy number gains are shown as nodes onto top of red cones, which copy losses as shown as genes on green cones. Alternative splicing frequency within a sample cohort is represented by a ring around the node which is coloured according to the frequency thresholds defined by the user
